Regulon: NrdR regulon
Species: Pseudomonas stutzeri A1501
Database: RegPrecise 3
Biological process: Deoxyribonucleotide biosynthesis
Effector: Deoxyribonucleotides
Regulator family: NrdR
Regulator locus tag: PST_0834
Regulog: NrdR - Pseudomonadaceae
Regulator type: Transcription factor
Regulation mode: repressor
Size: 6 genes in 3 operons
Method: comparative genomics reconstruction; positions are relative to the first gene's start codon

Regulated operons:
- nrdD-PST_3508-nrdG. Sites: TCACACCATATTGTGG at -58 (score 4.6); ACACTACATATGGTTA at -27 (score 4.4). Genes: nrdD (PST_3509): Ribonucleotide reductase of class III (anaerobic), large subunit (EC 1.17.4.2); PST_3508: hypothetical protein; nrdG (PST_3507): Ribonucleotide reductase of class III (anaerobic), activating protein (EC 1.97.1.4).
- nrdA-nrdB. Sites: CCCCTAGATGTTGGGT at -392 (score 5.1); ACACAACATATTGTGT at -202 (score 5.2). Genes: nrdA (PST_1637): Ribonucleotide reductase of class Ia (aerobic), alpha subunit (EC 1.17.4.1); nrdB (PST_1636): Ribonucleotide reductase of class Ia (aerobic), beta subunit (EC 1.17.4.1).
- topA. Site: CCACTATATATAGCGG at -241 (score 5.7). Genes: topA (PST_1729): DNA topoisomerase I (EC 5.99.1.2).
